GPR35-mediated signaling via G-alpha-i (inhibitory), inhibiting adenylate cyclase following activation by Kynurenic acid (Human).
Organism: Homo sapiens
Type: Gene Ontology causal activity model
Gene products: ADCY6, GNAI1, GPR35

Activities:
1. G protein-coupled receptor activity, enabled by GPR35 [PMID 19473985]
   input: GNAI1 [PMID 19473985]
   occurs in: plasma membrane [PMID 16754668]
   part of: monocyte chemotaxis (part of leukocyte adhesion to vascular endothelial cell (part of adenylate cyclase-inhibiting G protein-coupled receptor signaling pathway)) [PMID 19473985]
   small-molecule activator (+): kynurenate
   directly positively regulates (+) step 2 (GNAI1 G protein activity) [PMID 17635935]

2. G protein activity, enabled by GNAI1 [PMID 33762731]
   occurs in: cytoplasmic side of plasma membrane [PMID 17635935]
   part of: adenylate cyclase-inhibiting G protein-coupled receptor signaling pathway [PMID 34239069]
   directly negatively regulates (-) step 3 (ADCY6 adenylate cyclase activity) [GO_REF:0000024]

3. adenylate cyclase activity, enabled by ADCY6 [PMID 17916776, PMID 23842570]
   output: 3',5'-cyclic AMP [PMID 17916776, PMID 23842570]
   part of: adenylate cyclase-inhibiting G protein-coupled receptor signaling pathway [GO_REF:0000024]